Organism: Homo sapiens

Regulation collected from pathway and interaction resources:
- MYC (Myc proto-oncogene protein) inhibits [this gene product] [SPIKE; PMID 17093053]
- AR (Androgen receptor) regulates transcription of [this gene product] [HTRIdb; PMID 20610535]
- hsa-miR-4459 targets the mRNA of [this gene product] [miRTarBase; PMID 33042405]

Intercellular roles and location: intracellular

Target: KIAA0513
Identifier: O60268
Protein name: Uncharacterized protein KIAA0513